A compound

## Properties
  Formula: C31H45Cl3N6O13
  Exact mass: 814.2110
  Mol weight: 816.08

This compound is Victorin C.
KEGG compound C08443

## Cross-references
  CAS: 100822-41-1
  PubChem: 10637
  ChEBI: 73154
  KNApSAcK: C00001523
  NIKKAJI: J348.506D J358.701K
